Organism: Homo sapiens
Source: UniProt family, family

Members (4):
- GAL3ST1, GAL3ST2, GAL3ST3, GAL3ST4

Category: Galactose-3-O-sulfotransferase